Pathway figure: Structural architecture of Nrf2 and Keap1, and the Nrf2/Keap1 pathway
Paper: Role of the Nrf2 Signaling Pathway in Ovarian Aging: Potential Mechanism and Protective Strategies. Xiaofan Gao, et al. Int J Mol Sci. 2023 Sep;24(17). PMC10488162, F1
Text mining of the figure suggests these Homo sapiens genes: NEIL2, NTSR1, CALCR, CUL1, CUL2, CUL3, CUL4A, CUL4B, CUL5, CUL7, GABPA, NFE2L2, KEAP1, HMOX1, HPGDS, NQO1, PSMA1, PSMA2, PSMA3, PSMA4, PSMA5, PSMA6, PSMA7, PSMA8, PSMB1, PSMB10, PSMB2, PSMB3, PSMB4, PSMB5, PSMB6, PSMB7, PSMB8, PSMB9, PSMC1, PSMC2, PSMC3, PSMC4, PSMC5, PSMC6, PSMD1, PSMD10, PSMD11, PSMD12, PSMD13, PSMD14, PSMD2, PSMD3, PSMD4, PSMD5, PSMD6, PSMD7, PSMD8, PSMD9, PSME1, PSME2, PSME3, PSMF1, SEM1, USP5

Caption: The structural architecture of Nrf2 and Keap1, and the Nrf2/Keap1 pathway. (A) Nrf2 consists of seven domains. (B) Keap1 contains five domains. (C) Under basal conditions, Nrf2 is bound with Keap1 and degraded in the cytosol. Under oxidative stress conditions, free Nrf2 is promoted and translocates into the nucleus and promotes the expression of downstream antioxidant genes. Some of the material in the image was sourced from BioRender.com, accessed on 24 July 2023. The black line in Figure 1C represents promotion. antioxidant response element: ARE; Kelch-like ECH-associated protein 1: Keap1; nuclear factor erythroid 2-related factor 2: Nrf2; small musculoaponeurotic fibrosarcoma: sMAF; heme oxygenase 1: HO-1; NADP (H) quinone dehydrogenase 1: NQO1; glutathione-S-transferases: GSTs
